Organism: Homo sapiens

Steps, following the curated links (steps without a link are placed after those that make their inputs):

Reaction 1: Cytosolic folate export across the plasma membrane
SLC46A1 protein in the plasma membrane mediates the reversible transport of folate between the extracellular space and the cytosol. Retention of folate within the cell is dependent on polyglutamate addition (Qiu et al. 2006; Chen et al. 1996).
SLC46A1 protein in the plasma membrane mediates the reversible transport of folate between the extracellular space and the cytosol. Retention of folate within the cell is dependent on polyglutamate addition (Chen et al. 1996; Qiu et al. 2006; Umpathy et al. 2007).
Equation: H+ [cytosol] + FOLA [cytosol] => FOLA [extracellular region] + H+ [extracellular region]
Catalysed by: SLC46A1 [plasma membrane], folic acid:proton symporter activity
Where:
  FOLA = folate(2-)
Evidence (PubMed): 8662720, 17129779, 17962486

Reaction 2: Extracellular folate import across the plasma membrane
SLC46A1 protein in the plasma membrane mediates the reversible transport of folate between the extracellular space and the cytosol. Retention of folate within the cell is dependent on polyglutamate addition. The SLC46A1 gene is expressed in several tissues in the body, and is needed for absorption of dietary folate from the intestinal lumen (Chen et al. 1996; Qiu et al. 2006; Umpathy et al. 2007).
Equation: FOLA [extracellular region] + H+ [extracellular region] => H+ [cytosol] + FOLA [cytosol]
Catalysed by: SLC46A1 [plasma membrane], folic acid:proton symporter activity
Evidence (PubMed): 8662720, 17129779, 17962486
Next: step 4, step 3

Reaction 3: DHFR2 reduces FOLA to DHF
Dihydrofolate reductase 2 (DHFR2) catalyzes the reduction of folate (FOLA) to dihydrofolate (DHF) (Chen et al. 1984).
Equation: NADPH + H+ + FOLA => DHF + NADP+
Location: cytosol
Catalysed by: DHFR2, folate reductase activity
Where:
  DHF = dihydrofolate(2-)
Evidence (PubMed): 6323448
Next: step 5

Reaction 4: DHFR dimer reduces FOLA to DHF
Cytosolic, dimeric dihydrofolate reductase (DHFR dimer) catalyzes the reduction of folate (FOLA) to dihydrofolate (DHF) (Chen et al. 1984). Crystal structures of DHFR bound to its substrate folate reveal it functions as a homodimer (Davies et al. 1990).
Equation: NADPH + H+ + FOLA => DHF + NADP+
Location: cytosol
Catalysed by: DHFR dimer, folate reductase activity
Where:
  DHFR dimer = complex of 2 DHFR
Evidence (PubMed): 2248959, 6323448
Next: step 5

Reaction 5: DHF is reduced to tetrahydrofolate (THF)
Cytosolic dihydrofolate reductase catalyzes the reaction of dihydrofolate, NADPH, and H+ to form tetrahydrofolate (THF) and NADP+ (Chen et al. 1984; Davies et al. 1990).
Equation: NADPH + DHF + H+ => THF + NADP+
Location: cytosol
Catalysed by: DHFR2, folate reductase activity
Where:
  THF = (6S)-5,6,7,8-tetrahydrofolate(2-)
Evidence (PubMed): 2248959, 6323448
Next: step 6, step 17

Reaction 6: FPGS-2 transforms THF to THFPG
Cytosolic folylpolyglutamate synthase catalyzes the reaction of THF-glutamate(n), L-glutamate, and ATP to form THF-glutamate(n+1), ADP, and orthophosphate. (The first glutamate residue is attached to the glutamate moiety of THF itself; for convenience the process is annotated here as if it proceeded in a single concerted step.) The extent of conjugation is variable, but the commonest cytosolic form of THF has five added glutamate residues. Although its properties as a donor of one-carbon units are not affected by glutamate addition, THF that lacks added glutamate residues cannot be retained in the cytosol so this reaction is needed for normal THF function under physiological conditions (Garrow et al. 1992; Chen et al. 1996).
Equation: 5 L-Glu + THF + 5 ATP => 5 ADP + 5 Pi + THFPG
Location: cytosol
Catalysed by: FPGS-2, tetrahydrofolylpolyglutamate synthase activity (EC 6.3.2.17)
Where:
  L-Glu = L-glutamate(1-)
  THFPG = tetrahydrofolyl-poly(glutamic acid) macromolecule
Evidence (PubMed): 8662720, 1409616
Next: step 13, step 7

Reaction 7: MTHFD1 dimer ligates HCOOH to THFPG to form 10-formyl-THFPG
The formate-tetrahydrofolate ligase activity of the trifunctional MTHFD1 enzyme catalyzes the reaction of THF polyglutamate, formate, and ATP to form 10-formylTHF polyglutamate, ADP, and orthophosphate. MTHFD1 is cytosolic and occurs as a dimer. The human enzyme has been identified and partially characterized biochemically (Hum et al. 1988); additional reaction details can be inferred from the properties of the well-studied homologous rabbit enzyme (Villar et al. 1985).
Equation: HCOOH + THFPG + ATP => ADP + 10-formyl-THFPG + Pi
Location: cytosol
Catalysed by: 2xMTHFD1, formate-tetrahydrofolate ligase activity (EC 6.3.4.3)
Where:
  HCOOH = formate
  10-formyl-THFPG = 10-formyltetrahydrofolyl polyglutamate macromolecule
  2xMTHFD1 = complex of 2 MTHFD1
Evidence (PubMed): 3053686, 3871768
Next: step 12, step 8

Reaction 8: MTHFD1 dimer transforms 10-formyl-THFPG to 5,10-methenyl-THFPG
The methenyltetrahydrofolate cyclohydrolase activity of the trifunctional MTHFD1 enzyme catalyzes the reversible reaction of 10-formylTHF polyglutamate to form 5,10-methenylTHF polyglutamate and H2O. MTHFD1 is cytosolic and occurs as a dimer. The human enzyme has been identified and partially characterized biochemically (Hum et al. 1988); additional reaction details can be inferred from the properties of the well-studied homologous rabbit enzyme (Villar et al. 1985).
Equation: 10-formyl-THFPG => 5,10-methenyl-THFPG + H2O
Location: cytosol
Catalysed by: 2xMTHFD1, methenyltetrahydrofolate cyclohydrolase activity (EC 3.5.4.9)
Where:
  5,10-methenyl-THFPG = 5,10-methenyltetrahydrofolate polyglutamate macromolecule
Evidence (PubMed): 3053686, 3871768
Next: step 9

Reaction 9: MTHFD1 dimer dehydrogenates 5,10-methenyl-THFPG to 5,10-methylene-THFPG
The methylenetetrahydrofolate dehydrogenase activity of the trifunctional MTHFD1 enzyme catalyzes the reversible reaction of 5,10-methenylTHF polyglutamate, NADPH, and H+ to form 5,10-methyleneTHF polyglutamate and NADP+. MTHFD1 is cytosolic and occurs as a dimer. The human enzyme has been identified and partially characterized biochemically (Hum et al. 1988); additional reaction details can be inferred from the properties of the well-studied homologous rabbit enzyme (Villar et al. 1985).
Equation: NADPH + 5,10-methenyl-THFPG + H+ => 5,10-methylene-THFPG + NADP+
Location: cytosol
Catalysed by: 2xMTHFD1, methylenetetrahydrofolate dehydrogenase (NADP+) activity (EC 1.5.1.5)
Where:
  5,10-methylene-THFPG = 5,10-methylenetetrahydrofolate polyglutamate macromolecule
Evidence (PubMed): 3053686, 3871768
Next: step 15

Reaction 10: 5,10-methyleneTHF polyglutamate + NADP+ <=> 5,10-methenylTHF polyglutamate + NADPH + H+
The methylenetetrahydrofolate dehydrogenase activity of the trifunctional MTHFD1 enzyme catalyzes the reversible reaction of 5,10-methyleneTHF polyglutamate and NADP+ to form 5,10-methenylTHF polyglutamate, NADPH, and H+. MTHFD1 is cytosolic and occurs as a dimer. The human enzyme has been identified and partially characterized biochemically (Hum et al. 1988); additional reaction details can be inferred from the properties of the well-studied homologous rabbit enzyme (Villar et al. 1985).
Equation: 5,10-methylene-THFPG + NADP+ => NADPH + 5,10-methenyl-THFPG + H+
Location: cytosol
Catalysed by: 2xMTHFD1, methylenetetrahydrofolate dehydrogenase (NADP+) activity (EC 1.5.1.5)
Evidence (PubMed): 3053686, 3871768
Next: step 11

Reaction 11: 5,10-methenylTHF polyglutamate + H2O <=> 10-formylTHF polyglutamate
The methenyltetrahydrofolate cyclohydrolase activity of the trifunctional MTHFD1 enzyme catalyzes the reversible reaction of 5,10-methenylTHF polyglutamate and H2O to form 10-formylTHF polyglutamate. MTHFD1 is cytosolic and occurs as a dimer. The human enzyme has been identified and partially characterized biochemically (Hum et al. 1988); additional reaction details can be inferred from the properties of the well-studied homologous rabbit enzyme (Villar et al. 1985).
Equation: 5,10-methenyl-THFPG + H2O => 10-formyl-THFPG
Location: cytosol
Catalysed by: 2xMTHFD1, methenyltetrahydrofolate cyclohydrolase activity (EC 3.5.4.9)
Evidence (PubMed): 3053686, 3871768
Next: step 12

Reaction 12: ALDH1L1 dehydrogenates 10-formyl-THFPG to THFPG
ALDH1L1 (cytosolic 10-formyltetrahydrofolate dehydrogenase) catalyzes the NADP-dependent dehydrogenation of 10-formyl-THFPG (10-formyltetrahydrofolate polyglutamate) to THFPG (tetrahydrofolate polyglutamate). This reaction has the effect of depleting the pool of folate charged with 1-carbon groups and might thus serve to regulate the size of the pool and the overall pace of cytosolic biosynthetic reactions dependent on it (Krupenko et al. 2010; Strickland et al. 2011).
Equation: 10-formyl-THFPG + H2O + NADP+ => NADPH + CO2 + THFPG + H+
Location: cytosol
Catalysed by: ALDH1L1 tetramer, aldehyde dehydrogenase (NAD+) activity (EC 1.2.1.3)
Where:
  ALDH1L1 tetramer = complex of 4 ALDH1L1 {O-phosphopantetheine-L-serine at 354}
Evidence (PubMed): 21238436, 20498374
Next: step 13

Reaction 13: SHMT1 tetramer transfers hydroxymethyl group to THFPG to form 5,10-methylene-THFPG
Cytosolic serine hydroxymethyltransferase catalyzes the reversible reaction of tetrahydrofolate polyglutamate (THF polyglutamate) and serine to form 5,10-methyleneTHF polyglutamate and glycine. The active form of the enzyme is a tetramer (Renwick et al. 1998). In the body, this reaction is a major source of 5,10-methyleneTHF, which in turn is a critical precursor in the synthesis of dTMP.
Equation: Ser + THFPG => L-glycine + 5,10-methylene-THFPG
Location: cytosol
Catalysed by: 4xSHMT1, aldehyde-lyase activity (active unit: PXLP-SHMT1) (EC 4.1.2)
Where:
  Ser = L-serine zwitterion
  L-glycine = glycine zwitterion
  4xSHMT1 = complex of 4 PXLP-SHMT1
  PXLP-SHMT1: with N6-pyridoxal phosphate-L-lysine at 257
Evidence (PubMed): 9753690
Next: step 15

Reaction 14: 5,10-methyleneTHF polyglutamate + glycine <=> tetrahydrofolate polyglutamate (THF polyglutamate) + serine
Cytosolic serine hydroxymethyltransferase catalyzes the reversible reaction of 5,10-methyleneTHF polyglutamate and glycine to form tetrahydrofolate polyglutamate (THF polyglutamate) and serine. The active form of the enzyme is a tetramer (Renwick et al. 1998).
Equation: L-glycine + 5,10-methylene-THFPG => Ser + THFPG
Location: cytosol
Catalysed by: 4xSHMT1, aldehyde-lyase activity (active unit: PXLP-SHMT1) (EC 4.1.2)
Evidence (PubMed): 9753690

Reaction 15: MTHFR dimer reduces 5,10-methylene-THFPG to 5-methyl-THFPG
Cytosolic MTHFR dimer catalyzes the reaction of 5,10-methyleneTHF polyglutamate, NADPH, and H+ to form 5-methylTHF polyglutamate and NADP+. The specificity and importance of this reaction in vivo have been established through the study of patients deficient in the enzyme (Goyette et al. 1995).
Equation: NADPH + H+ + 5,10-methylene-THFPG => 5-methyl-THFPG + NADP+
Location: cytosol
Catalysed by: 2xMTHFR, methylenetetrahydrofolate reductase [NAD(P)H] activity (EC 1.5.1.20)
Where:
  5-methyl-THFPG = 5-methyltetrahydrofolyl polyglutamate macromolecule
  2xMTHFR = complex of 2 MTHFR
Evidence (PubMed): 7726158
Leads on, in another pathway, to: Methionine is reformed

Reaction 16: ALDH1L2 dehydrogenates 10-formyl-THFPG to THFPG
ALDH1L2 (mitochondrial 10-formyltetrahydrofolate dehydrogenase) catalyzes the NADP-dependent dehydrogenation of 10-formyl-THFPG (10-formyltetrahydrofolate polyglutamate) to THFPG (tetrahydrofolate polyglutamate). This reaction has the effect of depleting the pool of folate charged with 1-carbon groups and might thus serve to regulate the size of the pool and the overall pace of mitochondrial biosynthetic reactions dependent on it (Krupenko et al. 2010; Strickland et al. 2011).
Equation: 10-formyl-THFPG + NADP+ + H2O => CO2 + NADPH + THFPG + H+
Location: mitochondrial matrix
Catalysed by: ADH1L2 tetramer, aldehyde dehydrogenase (NAD+) activity (EC 1.2.1.3)
Where:
  ADH1L2 tetramer = complex of 4 ALDH1L2 {O-phosphopantetheine-L-serine at 375}
Evidence (PubMed): 21238436, 20498374

Reaction 17: SLC25A32 transports THF from cytosol to mitochondrial matrix
SLC25A32 protein in the inner mitochondrial membrane mediates the reversible transport of tetrahydrofolate between the cytosol and the mitochondrial matrix. Retention of tetrahydrofolate within the mitochondrial matrix is dependent on mitochondrial polyglutamate addition (Titus and Moran 2000; Chen et al. 1996).
Equation: THF [cytosol] => THF [mitochondrial matrix]
Catalysed by: SLC25A32 [mitochondrial inner membrane], folic acid transmembrane transporter activity
Evidence (PubMed): 8662720, 10978331
Next: step 24

Reaction 18: SLC25A32 transports THF from mitochondrial matrix to cytosol
SLC25A32 protein in the inner mitochondrial membrane mediates the reversible transport of tetrahydrofolate between the cytosol and the mitochondrial matrix. Retention of tetrahydrofolate within the mitochondrial matrix is dependent on mitochondrial polyglutamate addition (Titus and Moran 2000; Chen et al. 1996).
Equation: THF [mitochondrial matrix] => THF [cytosol]
Catalysed by: SLC25A32 [mitochondrial inner membrane], folic acid transmembrane transporter activity
Evidence (PubMed): 8662720, 10978331

Reaction 19: MTHFD1L dimer ligates HCOOH to THF to form 10-formyl-THF
All C1-tetrahydrofolate (C1-THF) synthases characterised to date are trifunctional, containing the activities of 5,10-methylene-THF dehydrogenase, 5,10-methenyl-THF cyclohydrolase, and 10-formyl-THF synthetase. Mitochondrial monofunctional C1-tetrahydrofolate synthase (MTHFD1L) only possesses 10-formyl-THF synthetase activity and it reversibly ligates formate (HCOOH) to tetrahydrofolate (THF), forming 10-formyltetrahydrofolate (10-formyl-THF) (Prasannan et al. 2003, Walkup & Appling 2005). MTHFD1L is functional as a homodimer and could be a missing reaction in one-carbon folate metabolism linking the metabolism of formate from the cytosol to mitochondria (Pike et al. 2010).
Equation: ATP + HCOOH + THF => Pi + 10-formyl-THF + ADP
Location: mitochondrial matrix
Catalysed by: MTHFD1L dimer, formate-tetrahydrofolate ligase activity (EC 6.3.4.3)
Where:
  10-formyl-THF = (6R)-10-formyltetrahydrofolate(2-)
  MTHFD1L dimer = complex of 2 MTHFD1L
Evidence (PubMed): 19948730, 12937168, 16171773
Next: step 20

Reaction 20: MTHFD2, D2L oxidise 5,10-methylene-THF to 5,10-methenyl-THF
Mammalian mitochondria are able to produce formate from one-carbon (1C) donors such as serine, glycine and sarcosine. In mitochondria, the 1C units are oxidised to formate and transported to the cytosol, where the formate is reattached to tetrahydrofolate (THF) for use in de novo purine biosynthesis. The mitochondrial bifunctional methylenetetrahydrofolate dehydrogenase/cyclohydrolases D2 and D2L (MTHFD2, MTHFD2L) mediate reversible reactions to convert 5,10-methylene-THF, via 5,10-methenyl-THF, to 10-formyl-THF. These enzymes have filled in missing gaps which existed in the transformation of 5,10-methylene-THF to formate in human mitochondria (Yang & MacKenzie 1993, Bolusani et al. 2011, Shin et al. 2014).
Equation: 5,10-methylene-THF + NAD => 5,10-methenyl-THF + NADH
Location: mitochondrial matrix
Catalysed by: MTHFD2, D2L, methenyltetrahydrofolate cyclohydrolase activity (EC 3.5.4.9)
Where:
  5,10-methylene-THF = (6R)-5,10-methylenetetrahydrofolate(2-)
  5,10-methenyl-THF = (6R)-5,10-methenyltetrahydrofolate
  MTHFD2, D2L = any of MTHFD2, MTHFD2L
Evidence (PubMed): 8218174, 24733394, 21163947
Next: step 21

Reaction 21: MTHFD2, D2L oxidise 5,10-methenyl-THF to 10-formyl-THF
Mammalian mitochondria are able to produce formate from one-carbon (1C) donors such as serine, glycine and sarcosine. In mitochondria, the 1C units are oxidised to formate and transported to the cytosol, where the formate is reattached to tetrahydrofolate (THF) for use in de novo purine biosynthesis. The mitochondrial bifunctional methylenetetrahydrofolate dehydrogenase/cyclohydrolases D2 and D2L (MTHFD2, MTHFD2L) mediate reversible reactions to convert 5,10-methylene-THF, via 5,10-methenyl-THF, to 10-formyl-THF. These enzymes have filled in missing gaps which existed in the transformation of 5,10-methylene-THF to formate in human mitochondria (Yang & MacKenzie 1993, Bolusani et al. 2011, Shin et al. 2014).
Equation: 5,10-methenyl-THF + H2O => 10-formyl-THF
Location: mitochondrial matrix
Catalysed by: MTHFD2, D2L, methylenetetrahydrofolate dehydrogenase (NAD+) activity (EC 1.5.1.15)
Evidence (PubMed): 8218174, 21163947, 24733394
Next: step 22

Reaction 22: MTHFD1L transforms 10-formyl-THF to HCOOH and THF
All C1-tetrahydrofolate (C1-THF) synthases characterised to date are trifunctional, containing the activities of 5,10-methylene-THF dehydrogenase, 5,10-methenyl-THF cyclohydrolase, and 10-formyl-THF synthetase. Mitochondrial monofunctional C1-tetrahydrofolate synthase (MTHFD1L) only possesses 10-formyl-THF synthetase activity and it reversibly ligates formate (HCOOH) to tetrahydrofolate (THF), forming 10-formyltetrahydrofolate (10-formyl-THF) (Prasannan et al. 2003, Walkup & Appling 2005). MTHFD1L is functional as a homodimer and could be a missing reaction in one-carbon folate metabolism linking the metabolism of formate from the cytosol to mitochondria (Pike et al. 2010). Under most conditions, the majority of one-carbon units for cytoplasmic processes are derived from mitochondrial formate.
Equation: Pi + 10-formyl-THF + ADP => ATP + HCOOH + THF
Location: mitochondrial matrix
Catalysed by: MTHFD1L dimer, formate-tetrahydrofolate ligase activity (EC 6.3.4.3)
Evidence (PubMed): 19948730, 12937168, 16171773
Next: step 23

Reaction 23: HCOOH translocated from mitochondrial matrix to cytosol
Formate (HCOOH) is transported from the mitochondrial matrix to the cytosol, where it is reattached to tetrahydrofolate (THF). The mechanism of transport is thought to be carrier-mediated but no protein has been discovered yet (Tibbetts & Appling 2010).
Equation: HCOOH [mitochondrial matrix] => HCOOH [cytosol]
Evidence (PubMed): 20645850

Reaction 24: Mitochondrial FPGS-1 transforms THF to THFPG
Mitochondrial folylpolyglutamate synthase catalyzes the reaction of THF-glutamate(n), L-glutamate, and ATP to form THF-glutamate(n+1), ADP, and orthophosphate. (The first glutamate residue is attached to the glutamate moiety of THF itself; for convenience the process is annotated here as if it proceeded in a single concerted step.) The extent of conjugation is variable, but the commonest mitochondrial form of THF has six added glutamate residues. Although its properties as a donor of one-carbon units are not affected by glutamate addition, THF that lacks added glutamate residues cannot be retained in the mitochondrial matrix so this reaction is needed for normal THF function under physiological conditions. The mitochondrial and cytosolic forms of folylpolyglutamate synthase are encoded by the same gene - alternative splicing generates mRNA with or without an initial exon encoding a mitochondrial targeting sequence (Garrow et al. 1992; Chen et al. 1996).
Equation: 6 ATP + THF + 6 L-Glu => THFPG + 6 Pi + 6 ADP
Location: mitochondrial matrix
Catalysed by: FPGS-1, tetrahydrofolylpolyglutamate synthase activity (EC 6.3.2.17)
Evidence (PubMed): 8662720, 1409616

Reaction 25: FOLR2 binds FOLA
The folate receptor beta (FOLR2, FBP) (Ratnam et al. 1989) binds folate (FOLA) and reduced folic acid derivatives and mediates their delivery into cells (Antony et al. 1985). Antifolates are folate analogues that inhibit vitamin B9 (folic acid)-using cellular enzymes are used in the treatment of cancer and inflammatory diseases. Targeting FOLR2 may be a way to investigate novel folate-based drugs in the treatment of these diseases (Wibowo et al. 2013).
Equation: FOLA [extracellular region] + FOLR2 [plasma membrane] => FOLR2:FOLA [plasma membrane]
Catalysed by: FOLR2 [plasma membrane], folic acid receptor activity
Where:
  FOLR2:FOLA = complex of FOLA, FOLR2
Evidence (PubMed): 23934049, 4066659, 2605182
Next: step 26

Reaction 26: FOLR2 transports FOLA from extracellular region to cytosol
The folate receptor beta (FOLR2, FBP) binds folate (FOLA) and reduced folic acid derivatives and mediates their delivery into cells (Antony et al. 1985). After ligand binding, the resultant complex is endocytosed into the cell where ligand release occurs in the acidic environment of the recycling endosome (Wibowo et al. 2013). For simplicity, the overall transport of FOLA from the extracellular region to the cytosol of a cell is described here.
Equation: FOLR2:FOLA [plasma membrane] => FOLR2 [plasma membrane] + FOLA [cytosol]
Evidence (PubMed): 23934049, 4066659

Reaction 27: SLC19A1 transports 5-methyl-THF from extracellular region to cytosol
SLC19A1 protein, associated with the plasma membrane, mediates the uptake of extracellular 5-methyltetrahydrofolate and other reduced folates (Williams and Flintoff 1995; Ferguson and Flintoff 1999).
Equation: 5-methyl-THF [extracellular region] => 5-methyl-THF [cytosol]
Catalysed by: SLC19A1 [plasma membrane], folic acid transmembrane transporter activity
Where:
  5-methyl-THF = (6S)-5-methyltetrahydrofolate(2-)
Evidence (PubMed): 7852378, 10347183
Next: step 28

Reaction 28: FPGS-2 transforms 5-methyl-THF to 5-methyl-THFPG
Cytosolic folylpolyglutamate synthase catalyzes the reaction of 5-methylTHF-glutamate(n), L-glutamate, and ATP to form 5-methylTHF-glutamate(n+1), ADP, and orthophosphate. (The first glutamate residue is attached to the glutamate moiety of 5-methylTHF itself; for convenience the process is annotated here as if it proceeded in a single concerted step.) The extent of conjugation is variable, but the commonest cytosolic form of 5-methylTHF has five added glutamate residues. Although its properties as a donor of one-carbon units are not affected by glutamate addition, 5-methylTHF that lacks added glutamate residues cannot be retained in the cytosol so this reaction is needed for normal 5-methylTHF function under physiological conditions (Garrow et al. 1992; Chen et al. 1996).
Equation: 5 L-Glu + 5-methyl-THF + 5 ATP => 5-methyl-THFPG + 5 ADP + 5 Pi
Location: cytosol
Catalysed by: FPGS-2, tetrahydrofolylpolyglutamate synthase activity (EC 6.3.2.17)
Evidence (PubMed): 8662720, 1409616
Leads on, in another pathway, to: Methionine is reformed

Reaction 29: MTHFS transforms 5-formyl-THFPG to 5,10-methenyl-THFPG
Cytosolic 5-formyltetrahydrofolate cyclo-ligase (MTHFS) catalyses the irreversible transformation of 5-formyltetrahydrofolate (5-formyl-THF) to 5,10-methenyltetrahydrofolate (5,10-methenyl-THF) (Dayan et al. 1995). MTHFS has higher affinity for the polyglutamate form of 5-formyl-THF (5-formyl-THFPG) (Bertrand et al. 1987). This reaction of tetrahydrofolate metabolism helps regulate carbon flow through the folate-dependent one-carbon metabolic network which is essential for growth and proliferation of cells.
Equation: 5-formyl-THFPG + ATP => 5,10-methenyl-THFPG + ADP + Pi + H+
Location: cytosol
Catalysed by: MTHFS, 5-formyltetrahydrofolate cyclo-ligase activity (EC 6.3.3.2)
Where:
  5-formyl-THFPG = 5-methyltetrahydrofolyl polyglutamate macromolecule
Evidence (PubMed): 8522195, 3801490

Reaction 30: DHFR dimer binds DHFR inhibitors
Dihydrofolates must be reduced to tetrahydrofolates by dihydrofolate reductases (DHFR) before they can be utilized as carriers of one-carbon groups in the synthesis of purine nucleotides and thymidylate, and therefore of DNA synthesis. Inhibitors of DHFR are anti-folates are used clinically as antiinfective, antineoplastic, and antiinflammatory drugs. They interfere with DNA synthesis, repair, and cellular replication. Actively proliferating tissues such as malignant cells, bone marrow, fetal cells, buccal and intestinal mucosa are sensitive to these drugs.
Methotrexate is the DHFR inhibitor used most often in a clinical setting as an anticancer drug and as an antiinflammatory and immunosuppressive agent (Koźmiński et al. 2020). Pemetrexed is used in combination with cisplatin for the treatment of malignant pleural mesothelioma (Chattopadhyay et al. 2007, Koda et al. 2020). Trimetrexate is a non-classical DHFR inhibitor used for the treatment of moderate-to-severe pneumocystis carinii pneumonia (Polshakov et al. 1999) in immunocompromised patients, including patients with the acquired immunodeficiency syndrome (AIDS) (Short et al. 2009). Pralatrexate is an antimetabolite for the treatment of relapsed or refractory peripheral T-cell lymphoma (Shimanovsky & Dasanu 2013, Peters et al. 2020).
Diflunisal, a salicylate derivative, is a nonsteroidal anti-inflammatory drug (NSAID) that primarily targets cyclooxygenase enzymes. It has recently been reported to competitively inhibit DHFR, opening the possibility of NSAID use in inflammatory processes by inhibiting different pathways (Duff et al. 2020).
Equation: DHFR inhibitors + DHFR dimer => DHFR dimer:DHFR inhibitors
Location: cytosol
Where:
  DHFR inhibitors = any of methotrexate, pemetrexed, trimetrexate, pralatrexate, diflunisal
  methotrexate = methotrexate [Guide to Pharmacology:4815]
  pemetrexed = pemetrexed [Guide to Pharmacology:6837]
  trimetrexate = trimetrexate [Guide to Pharmacology:7613]
  pralatrexate = pralatrexate [Guide to Pharmacology:6840]
  diflunisal = diflunisal [Guide to Pharmacology:7162]
  DHFR dimer:DHFR inhibitors = complex of DHFR inhibitors, DHFR dimer
Evidence (PubMed): 32423175, 33163492, 17308042, 33053560, 19424049, 10091649, 32658475, 23409799

Reaction 31: PXLP-K280-SHMT2 tetramer transfers CH2OH group to Gly to form L-Ser
Mitochondrial serine hydroxymethyltransferase (SHMT2) contributes to the de novo mitochondrial thymidylate biosynthesis pathway which is essential for mitochondrial DNA (mtDNA) integrity. It is associated with the inner mitochondrial membrane and is functional as a homotetramer. SHMT2 transfers a hydroxymethyl group from 5,10-methylenetetrahydrofolate (5,10MTHF) to glycine (Gly), forming tetrahydrofolate (THF) and L-serine (L-Ser) (Anderson et al. 2011).
Equation: Gly + 5,10-methylene-THF + H2O => L-Ser + THF
Location: mitochondrial matrix
Catalysed by: PXLP-K280-SHMT2 tetramer [mitochondrial inner membrane], glycine hydroxymethyltransferase activity (EC 2.1.2.1)
Where:
  Gly = glycine zwitterion
  L-Ser = L-serine zwitterion
  PXLP-K280-SHMT2 tetramer = complex of 4 PXLP-K280-SHMT2
  PXLP-K280-SHMT2: with N6-pyridoxal phosphate-L-lysine at 280
Evidence (PubMed): 21876188
Follows, from another pathway: SARDH:FAD oxidatively demethylates SARC to Gly

Participating genes (17): ALDH1L1, ALDH1L2, DHFR, DHFR2, FOLR2, FPGS, MTHFD1, MTHFD1L, MTHFD2, MTHFD2L, MTHFR, MTHFS, SHMT1, SHMT2, SLC19A1, SLC25A32, SLC46A1

Name of the pathway: Metabolism of folate and pterines
Reactome R-HSA-196757; GO: folic acid metabolic process (GO:0046655)

Part of: Metabolism of water-soluble vitamins and cofactors

Folates are essential cofactors that provide one-carbon moieties in various states of reduction for biosynthetic reactions. Processes annotated here include transport reactions by which folates are taken up by cells and moved intracellularly, folate conjugation with glutamate (required for folate retention within a cell), and some of the key reactions in the generation of reduced folates and one-carbon derivatives of folate.
Evidence (PubMed): 11001804, 10466189